KLK14 (Homo sapiens): relations recorded in Comparative Toxicogenomics Database

KLK14 is affected by 2,3,7,8-tetrachlorodibenzodioxine [PMID 23152189]; Lactic Acid [PMID 30851411]; N,N-diethyl-m-toluamide [PMID 27091632]; aflatoxin B1 [PMID 27153756]; amiodarone [PMID 19774075]; benzo[a]pyrene [PMID 27901495]; beta-naphthoflavone [PMID 19737606]; fipronil [PMID 27091632]; fonofos [PMID 22847954]; parathion [PMID 22847954]; rotenone [PMID 29955902]; terbufos [PMID 22847954].